Dihydralazine Drug Metabolism (SMP0130657)

Organism: Homo sapiens
Category: Metabolite Pathway / Metabolic

Summary
Dihydralazine is a drug that is not metabolized by the human body as determined by current research and biotransformer analysis. Dihydralazine passes through the liver and is then excreted from the body mainly through the kidney.

Proteins
Solute carrier organic anion transporter family member 1B1 (SLCO1B1, Q9Y6L6)

Compounds and other labels in the diagram
Liver

References
PMID 29126136, PMID 10358072, PMID 10601278, PMID 10644574